Text mining of the figure suggests these Homo sapiens genes: SLC25A1, CUX1, NPPA, MATN1, APRT, MFAP1, IMPA1, BRAP, NT5C2

Caption: Schematic representation of the de novo and salvage pathways of purine and pyrimidine ribonucleotides. Each arrow represents one chemical step. This figure is not exhaustive
Paper: A journey into the regulatory secrets of the de novo purine nucleotide biosynthesis. Nour Ayoub, et al. Front Pharmacol. 2024;15(NA). PMC10912719, F1
Pathway figure: De novo and salvage pathways of purine and pyrimidine ribonucleotides
